# Methanthelinium bromide (INN)
KEGG drug D00721
Also called: Methantheline bromide; Banthine (TN)

[Properties]
Formula: C21H26NO3. Br
Exact mass: 419.1096
Mol weight: 420.34

[Efficacy]
Antispasmodic, Muscarinic acetylcholine receptor antagonist

[Targets]
CHRM
HRH2

[Pathways of the targets]
Calcium signaling pathway (hsa04020)
Neuroactive ligand-receptor interaction (hsa04080)
Cholinergic synapse (hsa04725)
Gastric acid secretion (hsa04971)

[Interactions]
Drug interaction

[Class]
Neuropsychiatric agent
DG01491  Muscarinic cholinergic receptor antagonist

[Classification]
Anatomical Therapeutic Chemical (ATC) classification > A ALIMENTARY TRACT AND METABOLISM > A03 DRUGS FOR FUNCTIONAL GASTROINTESTINAL DISORDERS > A03A DRUGS FOR FUNCTIONAL GASTROINTESTINAL DISORDERS > A03AB Synthetic anticholinergics, quaternary ammonium compounds > A03AB07 Methantheline
Drug groups > Neuropsychiatric agent > DG01491  Muscarinic cholinergic receptor antagonist > DG00036  Methantheline
Target-based classification of drugs > G Protein-coupled receptors > Rhodopsin family > Acetylcholine (muscarinic) > CHRM
Target-based classification of drugs > G Protein-coupled receptors > Rhodopsin family > Histamine > HRH2

[Comment]
Quaternary ammonium compound
ATC code: A03AB07
Chemical structure group: DG00036

[Cross-references]
CAS: 53-46-3
PubChem: 7847786
ChEBI: 6818
LigandBox: D00721
J-GLOBAL: J231.246H
